Curated chemical-gene interactions, Comparative Toxicogenomics Database
Organism: Rattus norvegicus

The compound results in decreased activity of protein:
- Ptgs2 (PMID 16944022)

The compound results in decreased expression of mRNA:
- Ptgs2 (PMID 16249722)

Interactions in context:
- the compound inhibits the reaction [Freund's Adjuvant results in increased expression of CALCA protein] (PMID 16690336)
- the compound inhibits the reaction [Quinolinic Acid results in decreased expression of CAT protein] (PMID 20043943)
- the compound promotes the reaction [Acetic Acid results in increased expression of IL1B protein] (PMID 11376495)
- the compound inhibits the reaction [Dimethoate results in increased expression of LHB protein] (PMID 19579042)
- the compound inhibits the reaction [Cyclophosphamide results in increased expression of NGF protein] (PMID 16879691)
- the compound inhibits the reaction [Cyclophosphamide results in increased expression of NOS2 protein] (PMID 16879691)
- the compound inhibits the reaction [Lead results in increased expression of NOX1 mRNA] (PMID 25596430)
- the compound inhibits the reaction [Mercuric Chloride results in increased expression of NOX1 mRNA] (PMID 23415682)
- Dinoprostone results in decreased susceptibility to [the compound results in decreased activity of PTGS2 protein] (PMID 10594344)
- [the compound results in decreased activity of PTGS2 protein] inhibits the reaction [Furosemide results in increased abundance of Prostaglandins] (PMID 11703585)
- [the compound results in decreased activity of PTGS2 protein] inhibits the reaction [Hydrochlorothiazide results in increased abundance of Prostaglandins] (PMID 11703585)
- [the compound results in decreased activity of PTGS2 protein] which results in decreased chemical synthesis of Dinoprostone (PMID 10594344)
- [the compound results in decreased activity of PTGS2 protein] which results in decreased susceptibility to Lipopolysaccharides (PMID 11321505)
- the compound promotes the reaction [Acetic Acid results in increased expression of TNF protein] (PMID 11376495)

Effects on cell and tissue processes:
- the compound inhibits the reaction [Dimethoate results in decreased arachidonic acid metabolic process], in Testis, Cells, Cultured, Mitochondria (PMID 19579042)
- the compound results in increased arachidonic acid metabolic process, in Testis, Cells, Cultured, Mitochondria (PMID 19579042)
- the compound inhibits the reaction [Kainic Acid results in increased cell death], in Hippocampus, Pyramidal Cells (PMID 11168565)
- the compound results in decreased cell differentiation, in Aorta, Endothelial Cells (PMID 11586092)
- the compound results in decreased cell population proliferation, in Aorta, Endothelial Cells (PMID 11586092)
- 6-hydroxy-2,5,7,8-tetramethylchroman-2-carboxylic acid inhibits the reaction [the compound promotes the reaction [Dimethoate results in increased lipid catabolic process]], in Testis, Cells, Cultured (PMID 19579042)
- the compound promotes the reaction [Dimethoate results in increased lipid catabolic process], in Testis, Cells, Cultured (PMID 19579042)
- the compound inhibits the reaction [Lead results in increased NAD(P)H oxidase H2O2-forming activity], in Aorta, Myocytes, Smooth Muscle, Cells, Cultured (PMID 25596430)
- [[Oxygen deficiency co-treated with Blood Glucose deficiency] co-treated with the compound] results in increased negative regulation of gastric mucosal blood circulation, in Stomach (PMID 11567657)
- [[Oxygen deficiency co-treated with Blood Glucose deficiency] co-treated with the compound] results in decreased positive regulation of prostaglandin biosynthetic process, in Stomach (PMID 11567657)
- [[[Oxygen deficiency co-treated with Blood Glucose deficiency] co-treated with the compound] results in decreased positive regulation of prostaglandin biosynthetic process] which results in decreased chemical synthesis of Dinoprostone, in Stomach (PMID 11567657)
- the compound inhibits the reaction [Furosemide results in increased positive regulation of urine volume], in Kidney (PMID 11703585)
- the compound inhibits the reaction [Hydrochlorothiazide results in increased positive regulation of urine volume], in Kidney (PMID 11703585)
- the compound inhibits the reaction [Dimethoate results in increased prostaglandin biosynthetic process], in Testis, Cells, Cultured (PMID 19579042)
- the compound inhibits the reaction [Ozone results in increased prostaglandin biosynthetic process], in Abdomen, Arteries (PMID 22155309)
- [16,16-Dimethylprostaglandin E2 results in decreased response to xenobiotic stimulus] which results in decreased susceptibility to the compound, in Stomach (PMID 11567657)
- the compound inhibits the reaction [Dimethoate results in decreased testosterone biosynthetic process], in Plasma (PMID 19579042)
- the compound inhibits the reaction [Dimethoate results in decreased testosterone biosynthetic process], in Testis, Cells, Cultured (PMID 19579042)
- the compound results in decreased testosterone biosynthetic process, in Testis, Cells, Cultured (PMID 19579042)

Compound: rofecoxib (MeSH C116926)
